MNXR196926: desmethyl-dehydro-griseofulvin synthase

Reaction: desmethyl-dehydrogriseofulvin + NADP(+) + 2 H2O = 3 H(+) + griseophenone B + O2 + NADPH
Mass and charge balanced.

The same reaction in each source database:
- ModelSEED rxn46614 (desmethyl-dehydro-griseofulvin synthase): NADPH + O2 + 2 H+ + Griseophenone B = 2 H2O + NADP + desmethyl-dehydro-griseofulvin
